Reaction: D-glucose + G00010 = G00171 + H2O
Not balanced or not checked.
Compounds:
- D-glucose (MNXM1364061; chebi:4167), C6H12O6, charge 0, SMILES OC[C@H]1OC(O)[C@H](O)[C@@H](O)[C@@H]1O
- G00010 (MNXM9295; keggG:G00010)
- G00171 (MNXM9298; keggG:G00171)
- H2O (WATER; mnx:WATER), H2O, charge 0, SMILES [H]O[H]

The same reaction in each source database:
- KEGG: H2O + G00171 <=> D-Glucose + G00010
- ModelSEED: H2O + G00171 = D-Glucose + G00010

Names: Glc2Man9GlcNAc2-[protein] 3-alpha-glucohydrolase (configuration-inverting); glycoside-hydrolase-like protein  [SP:A8IRW5_CHLRE]; R_R05980_c; glycoside-hydrolase-like protein [SP:A8IRW5_CHLRE]; mannosyl-oligosaccharide alpha-1,3-glucosidase
EC numbers: 3.2.1.207 (mannosyl-oligosaccharide alpha-1,3-glucosidase)
Source identifiers: KEGG R05980, ModelSEED rxn34315
MetaNetX MNXR109971
